Biotin biosynthesis in Psychrobacter cryohalolentis (strain ATCC BAA-1226 / DSM 17306 / VKM B-2378 / K5)

Class: Cofactor biosynthesis

Sub-pathway: biotin from 7,8-diaminononanoate
Step 2 of 2: Biotin synthase, gene bioB (Pcryo_2150), UniProt Q1Q8S6, EC 2.8.1.6
  (4R,5S)-dethiobiotin + (sulfur carrier)-SH + 2 reduced [2Fe-2S]-[ferredoxin] + 2 S-adenosyl-L-methionine = (sulfur carrier)-H + biotin + 2 5'-deoxyadenosine + 2 L-methionine + 2 oxidized [2Fe-2S]-[ferredoxin] [RHEA:22060]
  Cofactors: [4Fe-4S] cluster, [2Fe-2S] cluster
  Evidence for the pathway: by sequence model
